Tryptophan metabolism (KEGG pathway; reactions matched in BKMS-react)

-  (EC 1.1.1); alcohol dehydrogenase (EC 1.1.1.1) [Homo sapiens ADH1A, ADH1B, ADH1C, ADH6, ADH7, ADH5; Mus musculus Adh1, Adh7, Adh5; Saccharomyces cerevisiae S288C ADH1, ADH2, ADH3, ADH4, ADH5, SFA1; Escherichia coli K-12 yiaY, adhE, adhP, eutG, frmA; Arabidopsis thaliana ADH1, At1g22430, At1g22440, At1g32780, At1g64710, At4g22110, At5g24760, At5g42250, ADH2]; indole-3-acetaldehyde reductase (NADH) (EC 1.1.1.190); aldose reductase (EC 1.1.1.21) [Homo sapiens AKR1B1; Mus musculus Akr1b7, Akr1b8, Akr1b1; Saccharomyces cerevisiae S288C GRE3]: (indol-3-yl)ethanol + NAD+ = (indol-3-yl)acetaldehyde + NADH + H+
   note: natural substrates
   ids: KEGG R02679; MetaCyc 1.1.1.190-RXN,RXN-5603_WOP; SABIO-RK 2574; BRENDA BR29244
-  (EC 1.1.1); indole-3-acetaldehyde reductase (NADPH) (EC 1.1.1.191); alcohol dehydrogenase (NADP+) (EC 1.1.1.2) [Homo sapiens AKR1A1, AKR7A3; Mus musculus Akr1a1; Saccharomyces cerevisiae S288C ADH6, ADH7, YPR1; Escherichia coli K-12 ahr, dkgA, dkgB, gpr, yahK, yeaE, yqhD]; aldose reductase (EC 1.1.1.21) [Homo sapiens AKR1B1; Mus musculus Akr1b7, Akr1b8, Akr1b1; Saccharomyces cerevisiae S288C GRE3]: (indol-3-yl)ethanol + NADP+ = (indol-3-yl)acetaldehyde + NADPH + H+
   note: natural substrates
   ids: KEGG R02680; MetaCyc 1.1.1.191-RXN,RXN-5603; SABIO-RK 2575; BRENDA BR29245
- aminocarboxymuconate-semialdehyde decarboxylase (EC 4.1.1.45) [Homo sapiens ACMSD; Mus musculus Acmsd]: 2-amino-3-(3-oxoprop-1-en-1-yl)but-2-enedioate = 2-aminomuconate semialdehyde + CO2
   note: natural substrates
   ids: KEGG R04323; MetaCyc AMINO-CARBOXYMUCONATE-SEMIALDEHYDE-RXN; BRENDA BR304
- pyruvate decarboxylase (EC 4.1.1.1) [Arabidopsis thaliana PDC1, PDC2, PDC3, PDC4]; phenylpyruvate decarboxylase (EC 4.1.1.43) [Saccharomyces cerevisiae S288C ARO10, PDC1, PDC5, PDC6]; branched-chain-2-oxoacid decarboxylase (EC 4.1.1.72) [Saccharomyces cerevisiae S288C ARO10, PDC1, PDC5, PDC6, THI3]; indolepyruvate decarboxylase (EC 4.1.1.74) [Saccharomyces cerevisiae S288C ARO10, PDC1, PDC5, PDC6]: 3-(indol-3-yl)pyruvate = 2-(indol-3-yl)acetaldehyde + CO2
   note: natural substrates
   ids: KEGG R01974; MetaCyc 4.1.1.74-RXN; SABIO-RK 2017; BRENDA BR335
- aminomuconate-semialdehyde dehydrogenase (EC 1.2.1.32) [Homo sapiens ALDH8A1; Mus musculus Aldh8a1]: 2-aminomuconate 6-semialdehyde + NAD+ + H2O = 2-aminomuconate + NADH + H+
   note: natural substrates
   ids: KEGG R03889; MetaCyc 1.2.1.32-RXN; BRENDA BR36778
- tryptophan 2,3-dioxygenase (EC 1.13.11.11) [Homo sapiens TDO2; Mus musculus Tdo2]; peptide-tryptophan 2,3-dioxygenase (EC 1.13.11.26); indoleamine 2,3-dioxygenase (EC 1.13.11.52) [Homo sapiens IDO1; Mus musculus Ido1; Saccharomyces cerevisiae S288C BNA2]: L-tryptophan + O2 = N-formyl-L-kynurenine
   note: natural substrates
   ids: KEGG R00678; MetaCyc RXN-8665; SABIO-RK 1058,1060; BRENDA BR37070,BS380639
- tryptophan 2-monooxygenase (EC 1.13.12.3): L-tryptophan + O2 = (indol-3-yl)acetamide + CO2 + H2O
   note: natural substrates
   ids: KEGG R00679; MetaCyc TRYPTOPHAN-2-MONOOXYGENASE-RXN; SABIO-RK 1059; BRENDA BR40465
- aspartate transaminase (EC 2.6.1.1) [Homo sapiens GOT1L1, GOT1, GOT2; Mus musculus Got1l1, Got1, Got2; Saccharomyces cerevisiae S288C AAT2, AAT1; Escherichia coli K-12 aspC; Arabidopsis thaliana ASP1, ASP2, ASP3, ASP4, ASP5, PAT; Bacillus subtilis subsp. subtilis str. 168 aspB, yhdR]; diiodotyrosine transaminase (EC 2.6.1.24); thyroid-hormone transaminase (EC 2.6.1.26); tryptophan transaminase (EC 2.6.1.27) [Arabidopsis thaliana ISS1, TAA1, TAR1, TAR2]; tryptophan-phenylpyruvate transaminase (EC 2.6.1.28); 2-aminoadipate transaminase (EC 2.6.1.39) [Homo sapiens AADAT; Mus musculus Aadat; Saccharomyces cerevisiae S288C ARO8]; branched-chain-amino-acid transaminase (EC 2.6.1.42) [Homo sapiens BCAT1, BCAT2; Mus musculus Bcat1, Bcat2; Saccharomyces cerevisiae S288C BAT1, BAT2; Escherichia coli K-12 ilvE; Arabidopsis thaliana BCAT1, BCAT2, BCAT3, BCAT5, BCAT6; Bacillus subtilis subsp. subtilis str. 168 ilvE, ilvK]; tyrosine transaminase (EC 2.6.1.5) [Homo sapiens TAT; Mus musculus Tat; Arabidopsis thaliana ISS1, TAT]; aromatic-amino-acid transaminase (EC 2.6.1.57) [Saccharomyces cerevisiae S288C ARO8, ARO9; Escherichia coli K-12 tyrB]; kynurenine-oxoglutarate transaminase (EC 2.6.1.7) [Homo sapiens AADAT, GOT2, KYAT1, KYAT3; Mus musculus Aadat, Got2, Kyat1, Kyat3; Saccharomyces cerevisiae S288C ARO9, BNA3]; histidinol-phosphate transaminase (EC 2.6.1.9) [Saccharomyces cerevisiae S288C HIS5; Escherichia coli K-12 hisC; Arabidopsis thaliana HISN6A, HISN6B; Bacillus subtilis subsp. subtilis str. 168 hisC]: L-tryptophan + 2-oxoglutarate = (indol-3-yl)pyruvate + L-glutamate
   note: natural substrates
   ids: KEGG R00684; MetaCyc TRYPTOPHAN-AMINOTRANSFERASE-RXN; SABIO-RK 1064; BRENDA BR47678
- L-tryptophan decarboxylase (EC 4.1.1.105); aromatic-L-amino-acid decarboxylase (EC 4.1.1.28) [Homo sapiens DDC; Mus musculus Ddc]; phenylalanine decarboxylase (EC 4.1.1.53): L-tryptophan = tryptamine + CO2
   note: natural substrates
   ids: KEGG R00685; MetaCyc AROMATIC-L-AMINO-ACID-DECARBOXYLASE-RXN; SABIO-RK 1065; BRENDA BR52265
- tryptophanase (EC 4.1.99.1) [Escherichia coli K-12 tnaA]: L-tryptophan + H2O = indole + pyruvate + NH3
   note: multi-step reaction   intermediate (2-aminoacrylate Schiff base with PLP); natural substrates, multi-step reaction
   ids: KEGG R00673; MetaCyc TRYPTOPHAN-RXN; SABIO-RK 1053; BRENDA BR6438
- tryptophan 2'-dioxygenase (EC 1.13.99.3): L-tryptophan + O2 = (indol-3-yl)glycolaldehyde + CO2 + NH3
   note: natural substrates
   ids: KEGG R00681; BRENDA BR40460
- tryptophan N-monooxygenase (EC 1.14.14.156) [Arabidopsis thaliana CYP79B2, CYP79B3]: L-tryptophan + 2 [reduced NADPH-hemoprotein reductase] + 2 O2 = (E)-indol-3-ylacetaldoxime + 2 [oxidized NADPH-hemoprotein reductase] + CO2 + 3 H2O
   note: three-step reaction (see R09583+R09584+R09585); natural substrates, generic, protein
   ids: KEGG R08160; BRENDA BR49593
- L-amino-acid oxidase (EC 1.4.3.2) [Homo sapiens IL4I1; Mus musculus Il4i1; Bacillus subtilis subsp. subtilis str. 168 yobN]; D-amino-acid oxidase (EC 1.4.3.3) [Homo sapiens DAO; Mus musculus Dao]: L-tryptophan + H2O + O2 = indole-3-pyruvate + NH3 + H2O2
   note: natural substrates
   ids: KEGG R00677; SABIO-RK 1057; BRENDA BS259002
- tryptophan 5-monooxygenase (EC 1.14.16.4) [Homo sapiens TPH1, TPH2; Mus musculus Tph1, Tph2]: Tetrahydrobiopterin + L-Tryptophan + Oxygen <=> 5-Hydroxy-L-tryptophan + Dihydrobiopterin + H2O
   note: two-step reaction (see R07213+R04734); natural substrates
   ids: KEGG R01814; SABIO-RK 1900
- 2,3-dihydroxyindole 2,3-dioxygenase (EC 1.13.11.23): 2,3-dihydroxyindole + O2 = anthranilate + CO2
   note: natural substrates
   ids: KEGG R00983; MetaCyc 23-DIHYDROXYINDOLE-23-DIOXYGENASE-RXN; BRENDA BR40482
- acetylserotonin O-methyltransferase (EC 2.1.1.4) [Homo sapiens ASMT; Mus musculus Asmt; Arabidopsis thaliana ASMT, OMT1]: S-adenosyl-L-methionine + N-acetylserotonin = S-adenosyl-L-homocysteine + melatonin
   note: natural substrates
   ids: KEGG R03130; MetaCyc ACETYLSEROTONIN-O-METHYLTRANSFERASE-RXN; SABIO-RK 2965; BRENDA BR40580
- amine N-methyltransferase (EC 2.1.1.49) [Homo sapiens INMT; Mus musculus Inmt]: S-adenosyl-L-methionine + tryptamine = S-adenosyl-L-homocysteine + alpha-N-methyltryptamine
   note: natural substrates
   ids: KEGG R02174; MetaCyc RXN-19909; SABIO-RK 2148; BRENDA BS289589
- acetylserotonin O-methyltransferase (EC 2.1.1.4) [Homo sapiens ASMT; Mus musculus Asmt; Arabidopsis thaliana ASMT, OMT1]: 5-hydroxyindoleacetic acid + S-adenosyl-L-methionine = S-adenosyl-L-homocysteine + 5-methoxyindoleacetic acid
   note: natural substrates
   ids: KEGG R04905; BRENDA BS289654
- amine N-methyltransferase (EC 2.1.1.49) [Homo sapiens INMT; Mus musculus Inmt]: S-Adenosyl-L-methionine + Serotonin <=> S-Adenosyl-L-homocysteine + N-Methylserotonin
   note: subsequently R08537; natural substrates
   ids: KEGG R02910; SABIO-RK 2770
- indolepyruvate C-methyltransferase (EC 2.1.1.47): S-Adenosyl-L-methionine + Indolepyruvate <=> S-Adenosyl-L-homocysteine + 3-Methylindolepyruvate
   note: natural substrates
   ids: KEGG R01973
-  (EC 2.1.1): 3-Hydroxyanthranilate + S-Adenosyl-L-methionine <=> 3-Methoxyanthranilate + S-Adenosyl-L-homocysteine
   note: 3-hydroxyanthranilate O-methyltransferase; natural substrates
   ids: KEGG R02671
-  (EC 2.1.1): Xanthurenic acid + S-Adenosyl-L-methionine <=> 8-Methoxykynurenate + S-Adenosyl-L-homocysteine
   note: O-methyltransferase; natural substrates
   ids: KEGG R03955
- acetyl-CoA C-myristoyltransferase (EC 2.3.1.155) [Homo sapiens SCP2, ACAA1; Mus musculus Scp2, Acaa1a, Acaa1b]; acetyl-CoA C-acyltransferase (EC 2.3.1.16) [Homo sapiens HADHB, SCP2, ACAA1, ACAA2; Mus musculus Hadhb, Scp2, Acaa1a, Acaa1b, Acaa2; Saccharomyces cerevisiae S288C POT1; Escherichia coli K-12 fadA, fadI; Arabidopsis thaliana KAT1, PED1, KAT5; Bacillus subtilis subsp. subtilis str. 168 fadA]; [acyl-carrier-protein] S-acetyltransferase (EC 2.3.1.38) [Homo sapiens FASN; Mus musculus Fasn; Saccharomyces cerevisiae S288C FAS1]; acetyl-CoA C-acetyltransferase (EC 2.3.1.9) [Homo sapiens ACAT2, ACAA1, ACAT1, ACAA2; Mus musculus Acat2, Acaa1a, Acaa1b, Acat1, Acaa2; Saccharomyces cerevisiae S288C ERG10; Escherichia coli K-12 atoB, yqeF; Arabidopsis thaliana ACCT1, ACCT2; Bacillus subtilis subsp. subtilis str. 168 mmgA]; hydroxymethylglutaryl-CoA reductase (NADPH) (EC 1.1.1.34) [Homo sapiens HMGCR; Mus musculus Hmgcr; Saccharomyces cerevisiae S288C HMG1, HMG2; Arabidopsis thaliana HMG1, HMG2]: 2 acetyl-CoA = CoA + acetoacetyl-CoA
   note: natural substrates
   ids: KEGG R00238; MetaCyc ACETYL-COA-ACETYLTRANSFER-RXN; SABIO-RK 531; BRENDA BR44092
- arylamine N-acetyltransferase (EC 2.3.1.5) [Homo sapiens NAT1, NAT2; Mus musculus Nat1, Nat2, Nat3; Escherichia coli K-12 nhoA]; aralkylamine N-acetyltransferase (EC 2.3.1.87) [Homo sapiens AANAT; Mus musculus Aanat; Saccharomyces cerevisiae S288C IAT4; Arabidopsis thaliana SNAT2, NSI]: acetyl-CoA + serotonin = CoA + N-acetylserotonin
   note: natural substrates
   ids: KEGG R02911; MetaCyc RXN3DJ-35528; SABIO-RK 2771; BRENDA BS320965
- kynurenine-oxoglutarate transaminase (EC 2.6.1.7) [Homo sapiens AADAT, GOT2, KYAT1, KYAT3; Mus musculus Aadat, Got2, Kyat1, Kyat3; Saccharomyces cerevisiae S288C ARO9, BNA3]; cysteine-conjugate transaminase (EC 2.6.1.75): L-kynurenine + 2-oxoglutarate = 4-(2-aminophenyl)-2,4-dioxobutanoate + L-glutamate
   note: the first step of two-step reaction (see R12688, R01956+R03445); natural substrates
   ids: KEGG R01956; MetaCyc 2.6.1.7-RXN; SABIO-RK 2003; BRENDA BR47389
- tryptophan transaminase (EC 2.6.1.27) [Arabidopsis thaliana ISS1, TAA1, TAR1, TAR2]; aromatic-amino-acid transaminase (EC 2.6.1.57) [Saccharomyces cerevisiae S288C ARO8, ARO9; Escherichia coli K-12 tyrB]: 5-hydroxytryptophan + 2-oxoglutarate = 3-(5-hydroxyindole)-2-oxopropanoate + L-glutamate
   note: natural substrates
   ids: KEGG R02700; BRENDA BS353551
- kynurenine-oxoglutarate transaminase (EC 2.6.1.7) [Homo sapiens AADAT, GOT2, KYAT1, KYAT3; Mus musculus Aadat, Got2, Kyat1, Kyat3; Saccharomyces cerevisiae S288C ARO9, BNA3]; no enzyme assigned: 3-Hydroxy-L-kynurenine + 2-Oxoglutarate <=> 4-(2-Amino-3-hydroxyphenyl)-2,4-dioxobutanoate + L-Glutamate
   note: the first step of two-step reaction (see R04171+R03954); natural substrates
   ids: KEGG R04171; MetaCyc RXN-10721; SABIO-RK 12045
- indoleacetaldoxime dehydratase (EC 4.8.1.3) [Arabidopsis thaliana CYP71A13]; phenylacetaldoxime dehydratase (EC 4.8.1.4); no enzyme assigned: (indol-3-yl)acetaldehyde oxime = (indol-3-yl)acetonitrile + H2O
   note: natural substrates
   ids: KEGG R04093; MetaCyc RXN-19838; SABIO-RK 3820; BRENDA BR48369
- 3-hydroxypropionyl-CoA dehydratase (EC 4.2.1.116); short-chain-enoyl-CoA hydratase (EC 4.2.1.150); enoyl-CoA hydratase (EC 4.2.1.17) [Homo sapiens HADHA, ECHS1, EHHADH; Mus musculus Hadha, Echs1, Ehhadh; Escherichia coli K-12 fadB, fadJ, paaF; Arabidopsis thaliana AIM1, ECHIA, At4g16800, MFP2; Bacillus subtilis subsp. subtilis str. 168 fadB]; medium-chain acyl-CoA dehydrogenase (EC 1.3.8.7) [Homo sapiens ACAD9, ACADL, ACADM; Mus musculus Acad9, Acadl, Acadm; Escherichia coli K-12 fadE]: a short-chain (3S)-3-hydroxyacyl-CoA = a short-chain trans-2-enoyl-CoA + H2O
   note: natural substrates
   ids: KEGG R03026; MetaCyc RXN-11667,RXN-15014; SABIO-RK 2876; BRENDA BR51003
- N-hydroxythioamide S-beta-glucosyltransferase (EC 2.4.1.195) [Arabidopsis thaliana UGT74B1]: UDP-alpha-D-glucose + (E)-2-(1H-indol-3-yl)-1-thioacetohydroximate = UDP + desulfoglucobrassicin
   note: natural substrates
   ids: KEGG R08164; MetaCyc RXN-1442; BRENDA BR52366
-  (EC 3.5.1); amidase (EC 3.5.1.4) [Saccharomyces cerevisiae S288C AMD2; Arabidopsis thaliana AMI1, At4g34880]: indole-3-acetamide + H2O = indole-3-acetic acid + NH3
   note: natural substrates
   ids: KEGG R03096; MetaCyc RXNN-404; BRENDA BS140492
- 3-hydroxybutyryl-CoA dehydrogenase (EC 1.1.1.157) [Bacillus subtilis subsp. subtilis str. 168 mmgB]; 3-hydroxy-2-methylbutyryl-CoA dehydrogenase (EC 1.1.1.178) [Homo sapiens HSD17B10; Mus musculus Hsd17b10]; 3-hydroxyacyl-CoA dehydrogenase (EC 1.1.1.35) [Homo sapiens EHHADH, HSD17B10, HADH; Mus musculus Ehhadh, Hsd17b10, Hadh; Escherichia coli K-12 fadB, fadJ; Arabidopsis thaliana AIM1, MFP2; Bacillus subtilis subsp. subtilis str. 168 fadN]; acetoacetyl-CoA reductase (EC 1.1.1.36): (S)-3-hydroxybutyryl-CoA + NAD+ = acetoacetyl-CoA + NADH
   note: natural substrates
   ids: KEGG R01975; MetaCyc RXN-11662; SABIO-RK 2018; BRENDA BS188053
- aldehyde dehydrogenase (NAD+) (EC 1.2.1.3) [Homo sapiens ALDH1A1, ALDH1B1, ALDH3A2, ALDH3B2, ALDH7A1, ALDH9A1, ALDH2; Mus musculus Aldh1a1, Aldh1a7, Aldh1b1, Aldh3a2, Aldh3b2, Aldh3b3, Aldh7a1, Aldh9a1, Aldh2; Saccharomyces cerevisiae S288C ALD2, ALD3, HFD1; Arabidopsis thaliana ALDH22A1, ALDH2B4, ALDH2B7, ALDH2C4, ALDH3F1, ALDH3H1, ALDH3I1, ALDH7B4; Bacillus subtilis subsp. subtilis str. 168 ywdH, aldX, dhaS, aldY]; aldehyde dehydrogenase [NAD(P)+] (EC 1.2.1.5) [Homo sapiens ALDH3A1, ALDH3B1; Mus musculus Aldh3a1, Aldh3b1; Saccharomyces cerevisiae S288C ALD4]: 5-hydroxyindol acetaldehyde + NAD+ + H2O = 5-hydroxyindol acetate + NADH + H+
   note: natural substrates
   ids: KEGG R04903; MetaCyc RXN-10780; SABIO-RK 4543; BRENDA BS231592
- primary-amine oxidase (EC 1.4.3.21) [Homo sapiens AOC2, AOC3, MAOA, MAOB; Mus musculus Aoc2, Aoc3, Maoa, Maob; Escherichia coli K-12 tynA; Arabidopsis thaliana At1g31672, AO1, CuAOalpha2, CuAOalpha3, CuAOgamma1, CuAOgamma2, CuAOzeta]; monoamine oxidase (EC 1.4.3.4) [Homo sapiens MAOA, MAOB; Mus musculus Maoa, Maob]: serotonin + H2O + O2 = (5-hydroxy-1H-indol-3-yl)acetaldehyde + NH3 + H2O2
   note: natural substrates
   ids: KEGG R02908; MetaCyc RXN-10778; SABIO-RK 2768; BRENDA BS260304
- indoleamine 2,3-dioxygenase (EC 1.13.11.52) [Homo sapiens IDO1; Mus musculus Ido1; Saccharomyces cerevisiae S288C BNA2]: Serotonin + Oxygen <=> Formyl-5-hydroxykynurenamine
   note: natural substrates
   ids: KEGG R02909; SABIO-RK 2769
-  (EC 2.1.1): Serotonin + 5-Methyltetrahydrofolate <=> 5-Methoxytryptamine + Tetrahydrofolate
   note: serotonin O-methylase; natural substrates
   ids: KEGG R02912
- nitrile hydratase (EC 4.2.1.84): indole-3-acetonitrile + H2O = (indole-3-yl)acetamide
   note: natural substrates
   ids: KEGG R04020; MetaCyc RXN-7567; BRENDA BS363352
- aromatic desulfoglucosinolate sulfotransferase (EC 2.8.2.24) [Arabidopsis thaliana SOT16]; aliphatic desulfoglucosinolate sulfotransferase (EC 2.8.2.38) [Arabidopsis thaliana SOT17, SOT18]: 3'-phosphoadenylyl sulfate + desulfo-indol-3-yl-methyl glucosinolate = adenosine-3',5'-bisphosphate + indol-3-yl-methyl glucosinolate
   note: natural substrates
   ids: KEGG R08167; MetaCyc RXN-1443; BRENDA BR52177,BS407937
- dihydrolipoyllysine-residue succinyltransferase (EC 2.3.1.61) [Homo sapiens DLST; Mus musculus Dlst; Saccharomyces cerevisiae S288C KGD2; Escherichia coli K-12 sucB; Arabidopsis thaliana At5g55070, At4g26910; Bacillus subtilis subsp. subtilis str. 168 odhB]; 2-oxoglutarate dehydrogenase system (EC 1.2.1.105); oxoglutarate dehydrogenase (succinyl-transferring) (EC 1.2.4.2) [Homo sapiens OGDH, OGDHL; Mus musculus Ogdh; Saccharomyces cerevisiae S288C KGD1; Escherichia coli K-12 sucA; Bacillus subtilis subsp. subtilis str. 168 odhA]; dihydrolipoyl dehydrogenase (EC 1.8.1.4) [Homo sapiens DLD; Mus musculus Dld; Saccharomyces cerevisiae S288C LPD1; Escherichia coli K-12 lpdA; Arabidopsis thaliana LPD1, LPD2; Bacillus subtilis subsp. subtilis str. 168 pdhD, bfmBC, acoL]: 2-oxoadipate + CoA + NAD+ = glutaryl-CoA + CO2 + NADH
   note: 2-oxoglutarate dehydrogenase complex (see R08549)   multi-step reaction (see R01940+R02571+R07618); natural substrates, multi-step reaction
   ids: KEGG R01933; MetaCyc 2-KETO-ADIPATE-DEHYDROG-RXN; SABIO-RK 1987; BRENDA BS457571
-  (EC 1.5.1): 2-Oxoadipate + Ammonia + NAD+ <=> 2-Aminomuconate + NADH + H+ + H2O
   note: NADPH (see R01938)   possibly multi-step reaction; natural substrates, multi-step reaction
   ids: KEGG R01937
-  (EC 1.5.1): 2-Oxoadipate + Ammonia + NADP+ <=> 2-Aminomuconate + NADPH + H+ + H2O
   note: NADH (see R01937)   possibly multi-step reaction; natural substrates, multi-step reaction
   ids: KEGG R01938
- glutaryl-CoA dehydrogenase (ETF) (EC 1.3.8.6) [Homo sapiens GCDH; Mus musculus Gcdh]: glutaryl-CoA + electron-transfer flavoprotein = crotonyl-CoA + CO2 + reduced electron-transfer flavoprotein
   note: natural substrates, protein
   ids: KEGG R02488; BRENDA BR36856
- arylformamidase (EC 3.5.1.9) [Homo sapiens AFMID; Mus musculus Afmid; Saccharomyces cerevisiae S288C BNA7]: N-formylanthranilic acid + H2O = formate + anthranilic acid
   note: natural substrates
   ids: KEGG R00988; BRENDA BS140693
- peptide-tryptophan 2,3-dioxygenase (EC 1.13.11.26); indoleamine 2,3-dioxygenase (EC 1.13.11.52) [Homo sapiens IDO1; Mus musculus Ido1; Saccharomyces cerevisiae S288C BNA2]: L-5-hydroxytryptophan + O2 = 5-hydroxy-N-formylkynurenine
   note: natural substrates
   ids: KEGG R02702; SABIO-RK 2595; BRENDA BS288941,BS381253
-  (EC SPONTANEOUS); kynurenine-glyoxylate transaminase (EC 2.6.1.63) [Homo sapiens AADAT, KYAT3; Mus musculus Aadat, Kyat3]; kynurenine-oxoglutarate transaminase (EC 2.6.1.7) [Homo sapiens AADAT, GOT2, KYAT1, KYAT3; Mus musculus Aadat, Got2, Kyat1, Kyat3; Saccharomyces cerevisiae S288C ARO9, BNA3]: Xanthurenic acid + H2O <=> 4-(2-Amino-3-hydroxyphenyl)-2,4-dioxobutanoate
   note: spontaneous   the second step of two-step reaction (see R04171+R03954 / R12693, R12694+R03954); From the comments for EC 2.6.1.7:  The product 4-(2-aminophenyl)-2,4-dioxobutanoate is converted into kynurenate by a spontaneous reaction.  This reaction is by analogy (see KEGG reaction R03954).; natural substrates
   ids: KEGG R03954; MetaCyc RXN-10722
-  (EC 4.1.1); no enzyme assigned: 5-(2'-Formylethyl)-4,6-dihydroxypicolinate + CO2 <=> 5-(3'-Carboxy-3'-oxopropyl)-4,6-dihydroxypicolinate
   note: natural substrates
   ids: KEGG R04918; MetaCyc RXN-22057
-  (EC 1.2.1): 5-(2'-Formylethyl)-4,6-dihydroxypicolinate + NADP+ + H2O <=> 5-(2'-Carboxyethyl)-4,6-dihydroxypicolinate + NADPH + H+
   note: see R04916 (NADH); natural substrates
   ids: KEGG R04917; MetaCyc RXN-22058
-  (EC 1.2.1): 5-(2'-Formylethyl)-4,6-dihydroxypicolinate + NAD+ + H2O <=> 5-(2'-Carboxyethyl)-4,6-dihydroxypicolinate + NADH + H+
   note: see R04917 (NADPH); natural substrates
   ids: KEGG R04916
-  (EC SPONTANEOUS): Quinolinate + H2O <=> 2-Amino-3-carboxymuconate semialdehyde
   note: non-enzymatic; This is a non-enzymatic cyclization reaction; natural substrates
   ids: KEGG R04293; MetaCyc RXN-5721
- (methylsulfanyl)alkanaldoxime N-monooxygenase (EC 1.14.14.43) [Arabidopsis thaliana CYP83A1]; aromatic aldoxime N-monooxygenase (EC 1.14.14.45) [Arabidopsis thaliana CYP83B1]: Indole-3-acetaldehyde oxime + L-Cysteine + NADPH + Oxygen + H+ <=> S-(Indolylmethylthiohydroximoyl)-L-cysteine + NADP+ + 2 H2O
   note: two-step reaction (see R08607+R08608); natural substrates
   ids: KEGG R08168; SABIO-RK 14613
- unspecific monooxygenase (EC 1.14.14.1) [Homo sapiens CYP1A1, CYP1A2, CYP1B1, CYP26C1, CYP2A7, CYP2A13, CYP2C8, CYP2C9, CYP2C18, CYP2C19, CYP2D7, CYP2E1; Mus musculus Cyp1a1, Cyp1a2, Cyp1b1, Cyp2c37, Cyp2c38, Cyp2c39, Cyp2c54, Cyp2c55, Cyp26c1, Cyp2a4, Cyp2a5, Cyp2a12; Arabidopsis thaliana CYP86A2, CYP86A4, CYP86A7, CYP86A8; Bacillus subtilis subsp. subtilis str. 168 cypB, cypD]: Melatonin + [Reduced NADPH---hemoprotein reductase] + Oxygen <=> 6-Hydroxymelatonin + [Oxidized NADPH---hemoprotein reductase] + H2O
   note: see R04122; natural substrates, generic, protein
   ids: KEGG R03629
- acetylindoxyl oxidase (EC 1.7.3.2): N-Acetylisatin <=> N-Acetylindoxyl + Oxygen
   note: incomplete reaction; natural substrates
   ids: KEGG R03873
- thioglucosidase (EC 3.2.1.147) [Arabidopsis thaliana TGG4, TGG5, TGG6, TGG2, TGG1, TGG3]: Glucobrassicin + H2O <=> 3-Indoleacetonitrile + D-Glucose + Sulfate + Sulfur
   note: multi-step reaction   Ref:1. J Agric Food Chem 1996; 1014-1021; natural substrates, multi-step reaction
   ids: KEGG R04094
- aldehyde oxidase (EC 1.2.3.1) [Homo sapiens AOX1; Mus musculus Aox1, Aox2, Aox3, Aox4; Arabidopsis thaliana AAO4, GLOX1]: 5-Hydroxyindoleacetaldehyde + Oxygen + H2O <=> 5-Hydroxyindoleacetate + Hydrogen peroxide
   note: natural substrates
   ids: KEGG R04904
- monoamine oxidase (EC 1.4.3.4) [Homo sapiens MAOA, MAOB; Mus musculus Maoa, Maob]: 5-Hydroxykynurenamine + H2O + Oxygen <=> 4,6-Dihydroxyquinoline + Ammonia + Hydrogen peroxide + H2O
   note: multi-step reaction; natural substrates, multi-step reaction
   ids: KEGG R04908
- aromatic-L-amino-acid decarboxylase (EC 4.1.1.28) [Homo sapiens DDC; Mus musculus Ddc]: 5-Hydroxykynurenamine + CO2 <=> 5-Hydroxykynurenine
   note: natural substrates
   ids: KEGG R04909
-  (EC 1.3.1): 5-(3'-Carboxy-3'-oxopropenyl)-4,6-dihydroxypicolinate + NADPH + H+ <=> 5-(3'-Carboxy-3'-oxopropyl)-4,6-dihydroxypicolinate + NADP+
   note: natural substrates
   ids: KEGG R04910
-  (EC 2.6.1): 5-Hydroxykynurenine + 2-Oxo acid <=> 4-(2-Amino-5-hydroxyphenyl)-2,4-dioxobutanoate + Amino acid
   note: natural substrates
   ids: KEGG R04913
- aldehyde oxidase (EC 1.2.3.1) [Homo sapiens AOX1; Mus musculus Aox1, Aox2, Aox3, Aox4; Arabidopsis thaliana AAO4, GLOX1]; indole-3-acetaldehyde oxidase (EC 1.2.3.7) [Arabidopsis thaliana AAO1, AAO2, AAO3, AAO4]: (indol-3-yl)acetaldehyde + H2O + O2 = (indol-3-yl)acetate + H2O2
   note: natural substrates
   ids: KEGG R02681; MetaCyc INDOLE-3-ACETALDEHYDE-OXIDASE-RXN; SABIO-RK 2576; BRENDA BR36791
- 2-aminomuconate deaminase (2-hydroxymuconate-forming) (EC 3.5.99.11); 2-aminomuconate deaminase (EC 3.5.99.5): 2-aminomuconate + H2O = (2Z,4E)-2-hydroxyhexa-2,4-dienedioate + NH3
   note: natural substrates
   ids: KEGG R03887; MetaCyc RXN-8845; BRENDA BR51717,BS116425
- arylformamidase (EC 3.5.1.9) [Homo sapiens AFMID; Mus musculus Afmid; Saccharomyces cerevisiae S288C BNA7]: N-formyl-L-kynurenine + H2O = formate + L-kynurenine
   note: natural substrates
   ids: KEGG R01959; MetaCyc ARYLFORMAMIDASE-RXN; SABIO-RK 2006; BRENDA BR22715
- kynureninase (EC 3.7.1.3) [Homo sapiens KYNU; Mus musculus Kynu; Saccharomyces cerevisiae S288C BNA5]: N-formyl-L-kynurenine + H2O = N-formylanthranilate + L-alanine
   note: natural substrates
   ids: KEGG R03936; SABIO-RK 3677; BRENDA BS190195
- putrescine oxidase (EC 1.4.3.10); primary-amine oxidase (EC 1.4.3.21) [Homo sapiens AOC2, AOC3, MAOA, MAOB; Mus musculus Aoc2, Aoc3, Maoa, Maob; Escherichia coli K-12 tynA; Arabidopsis thaliana At1g31672, AO1, CuAOalpha2, CuAOalpha3, CuAOgamma1, CuAOgamma2, CuAOzeta]; diamine oxidase (EC 1.4.3.22) [Homo sapiens AOC1; Mus musculus Aoc1]; monoamine oxidase (EC 1.4.3.4) [Homo sapiens MAOA, MAOB; Mus musculus Maoa, Maob]; pyridoxal 5'-phosphate synthase (EC 1.4.3.5) [Homo sapiens PNPO; Mus musculus Pnpo; Saccharomyces cerevisiae S288C PDX3; Escherichia coli K-12 pdxH; Arabidopsis thaliana PPOX1, PPOX2]; non-specific polyamine oxidase (EC 1.5.3.17) [Saccharomyces cerevisiae S288C FMS1; Arabidopsis thaliana PAO1, PAO3]: tryptamine + H2O + O2 = 1H-indol-3-yl-acetaldehyde + NH3 + H2O2
   note: natural substrates
   ids: KEGG R02173; MetaCyc RXN-1401; SABIO-RK 2147; BRENDA BS260300
-  (EC 1.14.13); no enzyme assigned: Tryptamine + Oxygen + NADPH <=> N-Hydroxyl-tryptamine + H2O + NADP+
   note: natural substrates
   ids: KEGG R08604; MetaCyc RXN-1405
- indole 2,3-dioxygenase (EC 1.13.11.17): indole + O2 = 2-formylaminobenzaldehyde
   note: natural substrates
   ids: KEGG R02338; MetaCyc INDOLE-23-DIOXYGENASE-RXN; BRENDA BR37072
- flavin-containing monooxygenase (EC 1.14.13.8) [Homo sapiens FMO1, FMO3, FMO5; Mus musculus Fmo1, Fmo3, Fmo5];  (EC 1.14.16): indole + NADPH + H+ + O2 = indoxyl + NADP+ + H2O
   note: natural substrates
   ids: KEGG R02339; BRENDA BS397467
-  (EC 2.5.1): Indole <=> Indole-3-acetate
   note: unclear reaction,Trp-independent pathway; natural substrates
   ids: KEGG R08609
- aromatic-L-amino-acid decarboxylase (EC 4.1.1.28) [Homo sapiens DDC; Mus musculus Ddc]; phenylalanine decarboxylase (EC 4.1.1.53): 5-hydroxy-L-tryptophan = 5-hydroxytryptamine + CO2
   note: natural substrates
   ids: KEGG R02701; MetaCyc RXN3DJ-170; SABIO-RK 2594; BRENDA BR49520
- no enzyme assigned: Anthranilate <=> 2-Formaminobenzoylacetate
   note: incomplete reaction   multi-step reaction; natural substrates, multi-step reaction
   ids: KEGG R00991
- indoleamine 2,3-dioxygenase (EC 1.13.11.52) [Homo sapiens IDO1; Mus musculus Ido1; Saccharomyces cerevisiae S288C BNA2]: Melatonin + Oxygen <=> Formyl-N-acetyl-5-methoxykynurenamine
   note: natural substrates
   ids: KEGG R03628
-  (EC SPONTANEOUS); spontaneous reaction (EC 0.0.0.0); kynurenine-glyoxylate transaminase (EC 2.6.1.63) [Homo sapiens AADAT, KYAT3; Mus musculus Aadat, Kyat3]; kynurenine-oxoglutarate transaminase (EC 2.6.1.7) [Homo sapiens AADAT, GOT2, KYAT1, KYAT3; Mus musculus Aadat, Got2, Kyat1, Kyat3; Saccharomyces cerevisiae S288C ARO9, BNA3]: 4-(2-aminophenyl)-2,4-dioxobutanoate = kynurenate + H2O + H+
   note: spontaneous   the second step of two-step reaction (see R12688, R01956+R03445 / R12692, R01957+R03445); From the comments for EC 2.6.1.7:  The product 4-(2-aminophenyl)-2,4-dioxobutanoate is converted into kynurenate by a spontaneous reaction.; natural substrates
   ids: KEGG R03445; MetaCyc RXN-10720; BRENDA BR52896
- arylformamidase (EC 3.5.1.9) [Homo sapiens AFMID; Mus musculus Afmid; Saccharomyces cerevisiae S288C BNA7]: 5-Hydroxy-N-formylkynurenine + H2O <=> 5-Hydroxykynurenine + Formate
   note: natural substrates
   ids: KEGG R04911
-  (EC 4.4.1); cysteine-S-conjugate beta-lyase (EC 4.4.1.13) [Homo sapiens KYAT1, KYAT3; Mus musculus Kyat1, Kyat3; Saccharomyces cerevisiae S288C IRC7, STR3; Escherichia coli K-12 malY, metC; Arabidopsis thaliana At3g57050; Bacillus subtilis subsp. subtilis str. 168 patB, metC]: S-(Indolylmethylthiohydroximoyl)-L-cysteine + H2O <=> Indolylmethylthiohydroximate + Pyruvate + Ammonia
   note: natural substrates
   ids: KEGG R08170; MetaCyc RXN-19586
- no enzyme assigned: N-Acetylindoxyl <=> Indoxyl
   note: incomplete reaction; natural substrates
   ids: KEGG R03911
- catalase-peroxidase (EC 1.11.1.21) [Escherichia coli K-12 katG]; catalase (EC 1.11.1.6) [Homo sapiens CAT; Mus musculus Cat; Saccharomyces cerevisiae S288C CTA1, CTT1; Escherichia coli K-12 katE; Arabidopsis thaliana CAT1, CAT2, CAT3; Bacillus subtilis subsp. subtilis str. 168 katA, katE, katX, ydbD]: 2 3-Hydroxyanthranilate + 4 Oxygen <=> Cinnavalininate + 2 Superoxide + 2 Hydrogen peroxide + 2 H+
   note: non-enzymatic   multi-step reaction   this reaction is hastened by superoxide dismutase (ec 1.15.1.1) and catalase (ec 1.11.1.6); natural substrates, multi-step reaction
   ids: KEGG R02670
- no enzyme assigned: Indole-3-acetate + Oxygen <=> 3-Methyldioxyindole + CO2
   note: natural substrates
   ids: KEGG R03092
-  (EC 1.13.11): Indole-3-acetate + Oxygen <=> 2-Formaminobenzoylacetate
   note: natural substrates
   ids: KEGG R03097
- monoamine oxidase (EC 1.4.3.4) [Homo sapiens MAOA, MAOB; Mus musculus Maoa, Maob]: 3-Hydroxykynurenamine + Oxygen <=> 4,8-Dihydroxyquinoline + Ammonia + Hydrogen peroxide
   note: possibly intermediate; natural substrates
   ids: KEGG R04907
- nitrilase (EC 3.5.5.1) [Arabidopsis thaliana NIT1, NIT2, NIT3, NIT4]; Arylacetonitrilase (EC 3.5.5.5); Aliphatic nitrilase (EC 3.5.5.7): 3-Indoleacetonitrile + 2 H2O <=> Indole-3-acetate + Ammonia
   note: natural substrates
   ids: KEGG R03093; MetaCyc RXN-1404; BRENDA BS141121
-  (EC 6.3.2): 5-Hydroxyindoleacetate <=> 5-Hydroxyindoleacetylglycine
   note: incomplete reaction; natural substrates
   ids: KEGG R04906
-  (EC SPONTANEOUS): 4-(2-Amino-5-hydroxyphenyl)-2,4-dioxobutanoate <=> 6-Hydroxykynurenate + H2O
   note: non-enzymatic; natural substrates
   ids: KEGG R04914
- kynureninase (EC 3.7.1.3) [Homo sapiens KYNU; Mus musculus Kynu; Saccharomyces cerevisiae S288C BNA5]: L-kynurenine + H2O = anthranilate + L-alanine
   note: natural substrates
   ids: KEGG R00987; MetaCyc KYNURENINASE-RXN; SABIO-RK 1281; BRENDA BR29549
- kynurenine 3-monooxygenase (EC 1.14.13.9) [Homo sapiens KMO; Mus musculus Kmo; Saccharomyces cerevisiae S288C BNA4]: L-kynurenine + NADPH + H+ + O2 = 3-hydroxy-L-kynurenine + NADP+ + H2O
   note: natural substrates
   ids: KEGG R01960; MetaCyc KYNURENINE-3-MONOOXYGENASE-RXN; SABIO-RK 2007; BRENDA BR33724,BS386517
-  (EC 2.5.1): N-Hydroxyl-tryptamine <=> Indole-3-acetaldehyde oxime
   note: incomplete reaction; natural substrates
   ids: KEGG R08605
- kynurenine 7,8-hydroxylase (EC 1.14.99.2): kynurenate + NADH + O2 = 7,8-dihydro-7,8-dihydroxykynurenate + NAD+
   note: NADPH (see R03440); natural substrates
   ids: KEGG R03439; BRENDA BS261203
- kynurenine 7,8-hydroxylase (EC 1.14.99.2): kynurenate + NADPH + O2 = 7,8-dihydro-7,8-dihydroxykynurenate + NADP+
   note: NADH (see R03439); natural substrates
   ids: KEGG R03440; BRENDA BS261204
- kynureninase (EC 3.7.1.3) [Homo sapiens KYNU; Mus musculus Kynu; Saccharomyces cerevisiae S288C BNA5]: 3-hydroxy-L-kynurenine + H2O = 3-hydroxyanthranilate + L-alanine
   note: natural substrates
   ids: KEGG R02668; MetaCyc 3-HYDROXY-KYNURENINASE-RXN; SABIO-RK 12038,2564; BRENDA BS190196
-  (EC 4.1.1): 3-Hydroxy-L-kynurenine <=> 3-Hydroxykynurenamine + CO2
   note: natural substrates
   ids: KEGG R04172
-  (EC 1.7.3): Indole-3-acetaldehyde oxime <=> Indole-3-acetaldehyde
   note: incomplete reaction; natural substrates
   ids: KEGG R08606
- kynurenate-7,8-dihydrodiol dehydrogenase (EC 1.3.1.18): 7,8-dihydro-7,8-dihydroxykynurenate + NAD+ = 7,8-dihydroxykynurenate + NADH + H+
   note: natural substrates
   ids: KEGG R03251; MetaCyc 1.3.1.18-RXN; BRENDA BR36803
- 3-hydroxyanthranilate 3,4-dioxygenase (EC 1.13.11.6) [Homo sapiens HAAO; Mus musculus Haao; Saccharomyces cerevisiae S288C BNA1]: 3-hydroxyanthranilate + O2 = 2-amino-3-carboxymuconate semialdehyde
   note: natural substrates
   ids: KEGG R02665; MetaCyc 1.13.11.6-RXN; SABIO-RK 2561; BRENDA BR40468
-  (EC 4.1.1): 3-Hydroxyanthranilate <=> 2-Aminophenol + CO2
   note: natural substrates
   ids: KEGG R02669
- xanthine dehydrogenase (EC 1.17.1.4) [Homo sapiens XDH; Mus musculus Xdh; Escherichia coli K-12 xdhA, xdhB; Arabidopsis thaliana XDH1, XDH2; Bacillus subtilis subsp. subtilis str. 168 pucA, pucC, pucD, pucE]; aldehyde dehydrogenase (NAD+) (EC 1.2.1.3) [Homo sapiens ALDH1A1, ALDH1B1, ALDH3A2, ALDH3B2, ALDH7A1, ALDH9A1, ALDH2; Mus musculus Aldh1a1, Aldh1a7, Aldh1b1, Aldh3a2, Aldh3b2, Aldh3b3, Aldh7a1, Aldh9a1, Aldh2; Saccharomyces cerevisiae S288C ALD2, ALD3, HFD1; Arabidopsis thaliana ALDH22A1, ALDH2B4, ALDH2B7, ALDH2C4, ALDH3F1, ALDH3H1, ALDH3I1, ALDH7B4; Bacillus subtilis subsp. subtilis str. 168 ywdH, aldX, dhaS, aldY]; phenylacetaldehyde dehydrogenase (EC 1.2.1.39) [Escherichia coli K-12 feaB]; aldehyde dehydrogenase [NAD(P)+] (EC 1.2.1.5) [Homo sapiens ALDH3A1, ALDH3B1; Mus musculus Aldh3a1, Aldh3b1; Saccharomyces cerevisiae S288C ALD4]; L-glutamate gamma-semialdehyde dehydrogenase (EC 1.2.1.88) [Homo sapiens ALDH4A1; Mus musculus Aldh4a1; Saccharomyces cerevisiae S288C PUT2; Escherichia coli K-12 putA; Arabidopsis thaliana ALDH12A1; Bacillus subtilis subsp. subtilis str. 168 putC, rocA]: indole-3-acetaldehyde + NAD+ + H2O = indole-3-acetate + NADH + H+
   note: natural substrates
   ids: KEGG R02678; MetaCyc RXN-10715,RXN-5581_WOP; SABIO-RK 2573; BRENDA BS231578
- 7,8-dihydroxykynurenate 8,8a-dioxygenase (EC 1.13.11.10): 7,8-dihydroxykynurenate + O2 = 5-(3-carboxy-3-oxopropenyl)-4,6-dihydroxypyridine-2-carboxylate
   note: natural substrates
   ids: KEGG R03253; MetaCyc 1.13.11.10-RXN; BRENDA BR37126
- o-aminophenol oxidase (EC 1.10.3.4): 4 2-aminophenol + 3 O2 = 2 2-aminophenoxazin-3-one + 6 H2O
   note: multi-step reaction (see R08762+R08763); natural substrates, multi-step reaction
   ids: KEGG R00074; MetaCyc O-AMINOPHENOL-OXIDASE-RXN; BRENDA BR37132
Gene names in square brackets are Swiss-Prot proteins with that EC number.